Reaction: Citronellyl-CoA + Acceptor <=> Geranoyl-CoA + Reduced acceptor
KEGG reaction R08089

[Equation]
Citronellyl-CoA + Acceptor <=> Geranoyl-CoA + Reduced acceptor

[Compounds]
- Acceptor (C00028)
- Reduced acceptor (C00030)
- Geranoyl-CoA (C01920, C31H50N7O17P3S)
- Citronellyl-CoA (C16464, C31H52N7O17P3S)

[Substrate-product pairs]
- Geranoyl-CoA / Citronellyl-CoA (RC01893)

[Pathways]
- Pinene, camphor and geraniol degradation (map00907)
- Microbial metabolism in diverse environments (map01120)

[Enzymes]
- (EC 1.3.99.-)

[Orthologs]
- citronellyl-CoA dehydrogenase (atuD, K11731)

[Comment]
- citronellyl-CoA dehydrogenase

[References]
- Forster-Fromme K et al. Identification of genes and proteins necessary for catabolism of acyclic terpenes and leucine/isovalerate in Pseudomonas aeruginosa. Appl Environ Microbiol 72:4819-28 (2006) PMID:16820476
